Pathway figure: BDNF(I)rising from Exercise
Paper: BDNF(I)rising from Exercise. Baoji Xu. Cell Metab. ;18(5):612-614. PMC3951409, F1

Caption: Red arrow pathway: Exercise increases expression of transcriptional co-activator PGC-1α in hippocampal neurons through an unknown mechanism. Elevated PGC-1α levels boost expression of its binding partner ERRα and thus increase the amount of the transcriptional complex PGC-1α/ERRα, which enhances Fndc5 gene expression. FNDC5 is a type I membrane protein, and its proteolytic product, termed exercise factor (EF) here, is released to the extracellular matrix. EF likely binds to its receptor and activates an unidentified signaling cascade via an autocrine or paracrine mode, which induces Bdnf gene expression through an unknown transcription factor. Increased BDNF levels will improve the health and function of the hippocampus. Interestingly, elevated BDNF-TrkB signaling negatively regulates Fndc5 gene expression, thus forming a homeostatic FNDC5/BDNF feedback loop. Green arrow pathway: Exercise also stimulates production and release of EF in skeletal muscle, and the released EF is distributed throughout the body via circulation. The circulating EF can bind to its receptor on hippocampal neurons and induce Bdnf gene expression there. Blue arrow pathway: It is possible that the circulating EF could stimulate expression of PGC-1α and increase Fndc5 gene expression in hippocampal neurons, thus forming an EF amplification loop.
